# ydiG to tatCY operon

Organism: Bacillus subtilis 168
Source: SubtiWiki

Genes in order:
1. ydiG (BSU_05960): molybdenum cofactor biosynthesis protein
2. rex (BSU_05970): transcriptional repressor
3. tatAY (BSU_05980): component of the twin-arginine translocation pathway
4. tatCY (BSU_05990): component of the twin-arginine translocation pathway
